Organism: Escherichia coli K-12 MG1655
General function: transcription, DNA-templated
Specific function: Repressor involved in the biosynthesis of the osmoprotectant glycine betaine. It represses transcription of the choline transporter BetT and the genes of BetAB involved in the synthesis of glycine betaine.

Gene Ontology
Function: DNA binding; glycine betaine biosynthetic process from choline; negative regulation of transcription, DNA-templated; protein-DNA complex; response to osmotic stress; sequence-specific DNA binding transcription factor activity; transcription, DNA-templated

Protein: HTH-type transcriptional regulator BetI (betI, b0313, UniProt P17446)